Molecular targeting of the mitogen-activated protein kinase (MAPK), PI3K, and CDK4 pathways and the associated mutation rates of potential molecular targets in advanced melanoma ()
Targeted therapies in melanoma: Translational research at its finest. Allen W. Ho, et al. J Invest Dermatol. 2015 Aug;135(8):1929-1933. PMC4505740, Figure 1

Molecular targeting of the mitogen-activated protein kinase (MAPK), PI3K, and CDK4 pathways and the associated mutation rates of potential molecular targets in advanced melanoma (). Activation of a receptor tyrosine kinase such as c-KIT results in the propagation of signal via the MAPK pathway leading to activation of RAS, RAF, MEK and ERK. This ultimately results in the gene expression and promotes cellular proliferation and survival. Mutated BRAF bypasses this ordered pathway and stimulates constitutive signaling, making it a prime target for vemurafenib and dabrafenib. Trametinib targets the downstream effector molecule MEK. Dysregulation of the PI3K pathway promotes melanoma progression. Small molecule inhibitors of the PI3K pathway are being clinically tested in combination with MAPK pathway inhibition. Similarly, CDK4 is an attractive candidate molecule to target in melanoma and is the focus of multiple clinical trials. Red=activated; gray=inactivated; green=normal function. Drugs (shown in boxes) that have been approved (bold), or in trial (non-bold, italics), are indicated.

Automatic matches of the figure's words to Homo sapiens gene names (unchecked): KIT, ERBB4, GNAQ, NRAS, GNA11, NF1, PTEN, AKT3, BAD, BCL2, FOS, JUN, CDK4
